NrdR regulon
Aggregatibacter aphrophilus NJ8700, RegPrecise 3

Biological process: Deoxyribonucleotide biosynthesis
Effector: Deoxyribonucleotides
Regulator family: NrdR
Regulator locus tag: NT05HA_1103
Regulog: NrdR - Pasteurellales
Regulator type: Transcription factor
Regulation mode: repressor
Size: 2 genes in 2 operons
Method: comparative genomics reconstruction; positions are relative to the first gene's start codon

Regulated operons:
- nrdA. Sites: ACACATTATCTTGTGC at -81 (score 4.8); CAACTATATGTTGTGT at -50 (score 5). Genes: nrdA (NT05HA_0693): Ribonucleotide reductase of class Ia (aerobic), alpha subunit (EC 1.17.4.1).
- nrdD. Sites: ACACTATATGTTGTGT at -86 (score 5.3); TATCTATATATAGTAT at -54 (score 4.9). Genes: nrdD (NT05HA_0064): Ribonucleotide reductase of class III (anaerobic), large subunit (EC 1.17.4.2).
